Organism: Schistosoma japonicum (Blood fluke)

Sub-pathway: hypotaurine from L-cysteine
Step 1 of 2: Cysteine dioxygenase, gene CDO, UniProt Q9U8F1, EC 1.13.11.20
  L-cysteine + O2 = 3-sulfino-L-alanine + H(+) [RHEA:20441]
  Cofactors: Fe cation

Pathway: taurine biosynthesis (organosulfur biosynthesis) in Schistosoma japonicum (Blood fluke).
